EC 2.1.5.1: sesamin methylene transferase

Class: Transferases (EC 2.-.-.-) > Transferring one-carbon groups (EC 2.1.-.-) > Methylenetransferases (EC 2.1.5.-)
Reaction catalysed:
- (+)-sesamin + (6S)-5,6,7,8-tetrahydrofolyl-(gamma-L-Glu)(n) = (+)-sesamin monocatechol + (6R)-5,10-methylenetetrahydrofolyl-(gamma-L-Glu)(n)
- (+)-sesamin monocatechol + (6S)-5,6,7,8-tetrahydrofolyl-(gamma-L-Glu)(n) = (+)-sesamin dicatechol + (6R)-5,10-methylenetetrahydrofolyl-(gamma-L-Glu)(n)
Rhea reactions: (+)-sesamin + (6S)-5,6,7,8-tetrahydrofolyl-(gamma-L-Glu)(n) = (+)-sesamin monocatechol + (6R)-5,10-methylenetetrahydrofolyl-(gamma-L-Glu)(n) (RHEA:41011); (+)-sesamin monocatechol + (6S)-5,6,7,8-tetrahydrofolyl-(gamma-L-Glu)(n) = (+)-sesamin dicatechol + (6R)-5,10-methylenetetrahydrofolyl-(gamma-L-Glu)(n) (RHEA:52376)

Swiss-Prot proteins (1 in 1 organisms):
- Sinomonas sp. (strain No.22): sesA (A0A1J1EM40)
